acyl carrier protein
KEGG ortholog K21790
Symbol: redQ

## Reactions catalysed
  Malonyl-CoA + Acetyl-CoA <=> Dodecanoyl-[acyl-carrier protein] (R11671)

## Pathways
  Prodigiosin biosynthesis (map00333)
  Biosynthesis of secondary metabolites (map01110)

## Cross-references
  COG: COG0236

## References
  Williamson NR et al. Biosynthesis of the red antibiotic, prodigiosin, in Serratia: identification of a novel 2-methyl-3-n-amyl-pyrrole (MAP) assembly pathway, definition of the terminal condensing enzyme, and implications for undecylprodigiosin biosynthesis in Streptomyces. Mol Microbiol 56:971-89 (2005) doi:10.1111/j.1365-2958.2005.04602.x
